A compound

Properties
  Formula: C21H24O9
  Exact mass: 420.1420
  Mol weight: 420.41

Classification
  Phytochemical compounds > Terpenoids > Sesquiterpenoids (C15) > Germacrenes

The compound described above: Melampodin A
KEGG compound C09500

Cross-references
  CAS: 35852-26-7
  PubChem: 11691
  KNApSAcK: C00003322
  NIKKAJI: J19.034I
